SEC13: innate immunity interactions
Curated in InnateDB. Organism: Homo sapiens.

- EGFR interacts with SEC13 (physical association). pull down, epithelial cell, carcinoma cell line, PMID 16799092; affinity chromatography technology, PMID 16799092